Ssx2ip (MGI:MGI:2139150)
Organism: Mus musculus
Type: Gene Ontology causal activity model

Annotated activities:
- Ssx2ip acts causally upstream of or within regulation of Rac protein signal transduction [mutant phenotype: PMID 22027834]
- Ssx2ip acts causally upstream of or within regulation of cell motility [mutant phenotype: PMID 22027834]
- Ssx2ip has protein binding; input Afdn [physical interaction: PMID 22027834]
- Ssx2ip has protein binding; input Vav2 [physical interaction: PMID 22027834]
Other statements:
- Ssx2ip (located in cell leading edge) [direct assay: PMID 22027834]